One subsystem of Casini2022 - Methanothermobacter marburgensis Marburg (BioModels MODEL2211290003), a genome-scale metabolic model of Methanothermobacter marburgensis str. Marburg: 4 reactions and 6 genes.

1. Phenylacetate-CoA ligase (hydroxyphenylacetate), EC 6.2.1.-
   ATP + Coenzyme A, CoA-SH + 4-Hydroxyphenylacetate (cytosol) -> AMP + Diphosphate + 4-Hydroxyphenylacetyl-CoA + 2 Intracellular proton, H+_c  (cytosol)
   Genes: ISG34_02105 or ISG34_03045

2. IorAB: Indolepyruvate oxidoreductase (hydroxyphenypyruvate)
   3-(4-Hydroxyphenyl)pyruvate, HPP + Coenzyme A, CoA-SH + oxidized ferredoxin <-> CO2 + Intracellular proton, H+_c + reduced ferredoxin + 4-Hydroxyphenylacetyl-CoA  (cytosol)
   Genes: ISG34_02090 and ISG34_02095

3. PDH: Prephenate dehydrogenase, EC 1.3.1.12
   NAD+ + Prephenate <-> 3-(4-Hydroxyphenyl)pyruvate, HPP + CO2 + NADH  (cytosol)
   Genes: ISG34_01110

4. Tyrosine transaminase, EC 2.6.1.5
   3-(4-Hydroxyphenyl)pyruvate, HPP + L-Glutamate <-> 2-Oxoglutarate + L-Tyrosine  (cytosol)
   Genes: ISG34_02300

Genes: ISG34_02090, ISG34_02095, ISG34_02105, ISG34_03045, ISG34_02300, ISG34_01110

Subsystem: Amino Acids (Tyrosine)